ectopic P granules protein 5
KEGG ortholog K23883
Symbol: EPG5

## Pathways
- Autophagy - animal (map04140)

## Diseases
- Vici syndrome (H02133)
- Neurodevelopmental disorder with parkinsonism or other movement abnormalities (H03045)

## Functional classification
- KEGG Orthology (KO) > Brite Hierarchies > Protein families: genetic information processing > Membrane trafficking
- Membrane trafficking > Autophagy > Other autophagy associated proteins > Others

## Genes in model organisms
- Homo sapiens (human): EPG5
- Mus musculus (house mouse): Epg5
- Drosophila melanogaster (fruit fly): Epg5
- Caenorhabditis elegans (nematode): epg-5
- Rattus norvegicus (rat): Epg5
- Danio rerio (zebrafish): epg5

## References
- Tian Y et al. C. elegans screen identifies autophagy genes specific to multicellular organisms. Cell 141:1042-55 (2010) doi:10.1016/j.cell.2010.04.034
